diorcinol biosynthetic gene cluster (FunBGCs FBGC00232)

Organism: Aspergillus nidulans FGSC A4
Core enzymes: NR-PKS

Genes, in cluster order
- AN7909 (ANIA_07909; CBF73505.1; 2103 aa, -): polyketide synthase AN7909
- AN7910 (213 aa, +): decarboxylase AN7910
- AN7911 (ANIA_07911; CBF73507.1; 331 aa, -): decarboxylase AN7911

References: PMID 30990700, doi:10.1021/acs.orglett.9b00768